MAM33 (SGD:S000001332)
Organism: Saccharomyces cerevisiae S288C
Type: Gene Ontology causal activity model

Annotated activities:
- MAM33 acts in aerobic respiration [mutant phenotype: PMID 9305894]
Other statements:
- MAM33 (located in mitochondrial matrix) [direct assay: PMID 9305894]
- MAM33 (located in mitochondrion) [high throughput direct assay: PMID 24769239]